Androgen effects on the adrenergic system in the airway smooth muscle (ASM)
Androgen Effects on the Adrenergic System of the Vascular, Airway, and Cardiac Myocytes and Their Relevance in Pathological Processes. Abril Carbajal-García, et al. Int J Endocrinol. 2020;2020:8849641. PMC7676939, F3

Androgen effects on the adrenergic system in the airway smooth muscle (ASM). (a) Testosterone (T), through a nongenomic effect, potentiates the relaxation induced by the β2-adrenergic agonist through the inhibition of catechol-O-methyl transferase (COMT) or by the abolition of extraneuronal uptake of catecholamines. The inhibition of these mechanisms by T or 5α-dihydrotestosterone (5α-DHT, a reduced metabolite of T) leads to the accumulation of catecholamines such as norepinephrine (NE). The β2-adrenergic agonist activates adenylyl cyclase (AC), leading to the activation of protein kinase A (PKA), which phosphorylates K+ channels, ATPases, and myosin light-chain kinase (MLCK). These targets promote the relaxation of the ASM. (b) The androgen receptor (AR) signaling involves androgen crossing the plasma membrane, entering the cytoplasm, dissociation of chaperone proteins, and binding to the AR. Testosterone stimulation increases the β2-adrenergic receptor (β2-AR) expression in the guinea pig ASM and upregulates the Ca2+-activated K+ channels (KCa) and the voltage-dependent delayed rectifier K+ channels (KV). KCa are activated by increases in intracellular Ca2+ and through the cAMP-PKA signaling pathway. In the ASM, the main K+ channels are the Ca2+-activated K+ channels of high conductance (BKCa). The KV channel subtypes characterized in the ASM are KV1.2 and KV1.5. T (nongenomic and genomic effects) favors the relaxation of the ASM and might contribute to decreasing asthma symptoms.

Automatic matches of the figure's words to Homo sapiens gene names (unchecked): COMT, KY, AR
